spreading-depression.ode (SBML model, repository matthiaskoenig/sbmlutils)

XPP model
This model was converted from XPP ode format to SBML using sbmlutils-0.1.5a6.
################################## # RATE EQUATIONS FOR 5D SD MODEL # ################################## v' = 1000. * v_DOT n' = 1000. * n_DOT ki' = 1000. * ki_DOT cli' = 1000. * cli_DOT dk' = 1000. * dk_DOT
######################################################### # STIMULATE MEMBRANE WITH A 0.5sec DEPOLARIZING CURRENT # ######################################################### stim' = 0 global 1 1.000000000001*t - 20.0 {stim=Amp} global 1 1.000000000001*t - (20.0 + 0.5) {stim=0} par Amp=0. #par Amp=100.
##################################### # SWITCH PUMP OFF FOR delta SECONDS # ##################################### z' = 0 global 1 1.000000000001*t - 20.0 {z=0.0} global 1 1.000000000001*t - (20.0 + delta) {z=1.0} #par delta=0. par delta=9.5
###################### # INITIAL CONDITIONS # ###################### init v=-67.193253 init n=0.069410823 init ki=129.25764 init cli=9.900239 init dk=0
init stim=0 init z=1
######################### # REGULATION PARAMETERS # ######################### # s=0: glial buffering # s=1: diffusive coupling # k_bath is the bath concentration par k_bath=4 par s=0
########## # GATING # ########## A_N = 0.01 * (v + 34.0) / (1.0 - exp(-0.1 * (v + 34.0))) B_N = 0.125 * exp(-(v + 44.0) / 80.0) A_M = 0.1 * (v + 30.0) / (1.0 - exp(-0.1 * (v + 30.0))) B_M = 4.0 * exp(-(v + 55.0) / 18.0) m = A_M / (A_M + B_M) h = 1 - 1. / (1 + exp(-6.5*(n-0.35)))
###################### # ION CONCENTRATIONS # ###################### par vol_i=2.16 par vol_e=0.72 par ki0=129.25764 par nai0=25.231485 par cli0=9.900239 par ke0=4. par nae0=125.30555 par cle0=123.2716 nai = nai0 + ki0 - ki - cli0 + cli nae = (nai0 * Vol_i + nae0 * vol_e - nai * vol_i) / vol_e cle = (cli0 * Vol_i + cle0 * vol_e - cli * vol_i) / vol_e ke = (ki0 * Vol_i + ke0 * vol_e - ki * vol_i) / vol_e + dk
##################### # NERNST POTENTIALS # ##################### EK = 26.64 * log(ke /ki) ENA = 26.64 * log(nae/nai) ECL =-26.64 * log(cle/cli)
############ # CURRENTS # ############ par G_NA_L=0.0175 par G_NA_G=100. par G_K_L=0.05 par G_K_G=40. par G_CL_L=0.02
par NA_PUMP=25 par K_PUMP=5.5 par MAX_PUMP=6.8
I_NA_L = G_NA_L * (v - ENA) I_NA_G = G_NA_G * m**3 * h * (v - ENA) I_K_L = G_K_L * (v - EK) I_K_G = G_K_G * n**4 * (v - EK) I_CL_L = G_CL_L * (v - ECL) IPUMP = MAX_PUMP / (1.0 + exp((NA_PUMP - NAI)/3.)) / (1. + exp(K_PUMP - ke)) * z
################# # FULL CURRENTS # ################# I_NA = I_NA_L + I_NA_G + 3. * IPUMP I_K = I_K_L + I_K_G - 2. * IPUMP
######################## # POTASSIUM REGULATION # ######################## par lambda=3.0e-05 par b0=500 par K_cr=15. par k1=5.e-8
J_DIFF = lambda * (k_bath - ke) dk_DOT_1 = J_DIFF k2 = k1 / (1 + exp((K_cr - ke) / 1.09)) dk_DOT_0 = -k1 * dk - k2 * ke * (B0 + dk)
############################# # RATE FUNCTIONS FOR SOLVER # ############################# par PHI=3 par C=1 par CONV=9.55589e-05
v_DOT = -1. / C * (I_CL_L + I_NA + I_K - stim) n_DOT = PHI * (A_N * (1 - n) - B_N * n) ki_DOT = -1. / Vol_i * CONV * I_K cli_DOT = 1. / Vol_i * CONV * I_CL_L dk_DOT = (1 - s) * dk_DOT_0 + s * dk_DOT_1
############### # AUXILIARIES # ############### aux _nai = nai aux _nae = nae aux _cle = cle aux _ke = ke
aux _EK = EK aux _ENA = ENA aux _ECL = ECL
aux _I_NA_L = I_NA_L aux _I_NA_G = I_NA_G aux _I_K_L = I_K_L aux _I_K_G = I_K_G aux _I_CL_L = I_CL_L aux _IPUMP = IPUMP
aux _I_NA = I_NA aux _I_K = I_K
######################## # INTEGRATION NUMERICS # ######################## @ meth=stiff @ dt=5e-2 @ maxstor=10000000, bounds=10000000 @ total=500 @ bell=0
################ # PLOT OPTIONS # ################ @ xhi=500 @ nplot=4, yp1=v, yp2=_EK, yp3=_ENA, yp4=_ECL, ylo=-150, yhi=160
done
This file has been produced by sbmlutils.
Copyright © 2017 Matthias Koenig
Redistribution and use of any part of this model, with or without modification, are permitted provided that the following conditions are met:
Redistributions of this SBML file must retain the above copyright notice, this list of conditions and the following disclaimer.
Redistributions in a different form must reproduce the above copyright notice, this list of conditions and the following disclaimer in the documentation and/or other materials provided with the distribution.


Rules and equations
- d(v)/dt = 1000 * v_DOT
- d(n)/dt = 1000 * n_DOT
- d(ki)/dt = 1000 * ki_DOT
- d(cli)/dt = 1000 * cli_DOT
- d(dk)/dt = 1000 * dk_DOT
- d(stim)/dt = 0
- d(z)/dt = 0
- A_N = 0.01 * (v + 34) / (1 - exp((-0.1) * (v + 34)))
- B_N = 0.125 * exp((-(v + 44)) / 80)
- A_M = 0.1 * (v + 30) / (1 - exp((-0.1) * (v + 30)))
- B_M = 4 * exp((-(v + 55)) / 18)
- m = A_M / (A_M + B_M)
- h = 1 - 1 / (1 + exp((-6.5) * (n - 0.35)))
- nai = nai0 + ki0 - ki - cli0 + cli
- nae = (nai0 * Vol_i + nae0 * vol_e - nai * vol_i) / vol_e
- cle = (cli0 * Vol_i + cle0 * vol_e - cli * vol_i) / vol_e
- ke = (ki0 * Vol_i + ke0 * vol_e - ki * vol_i) / vol_e + dk
- EK = 26.64 * log10(ke / ki)
- ENA = 26.64 * log10(nae / nai)
- ECL = (-26.64) * log10(cle / cli)
- I_NA_L = G_NA_L * (v - ENA)
- I_NA_G = G_NA_G * m^3 * h * (v - ENA)
- I_K_L = G_K_L * (v - EK)
- I_K_G = G_K_G * n^4 * (v - EK)
- I_CL_L = G_CL_L * (v - ECL)
- IPUMP = MAX_PUMP / (1 + exp((NA_PUMP - NAI) / 3)) / (1 + exp(K_PUMP - ke)) * z
- I_NA = I_NA_L + I_NA_G + 3 * IPUMP
- I_K = I_K_L + I_K_G - 2 * IPUMP
- J_DIFF = lambda * (k_bath - ke)
- dk_DOT_1 = J_DIFF
- k2 = k1 / (1 + exp((K_cr - ke) / 1.09))
- dk_DOT_0 = (-k1) * dk - k2 * ke * (B0 + dk)
- v_DOT = (-1) / C * (I_CL_L + I_NA + I_K - stim)
- n_DOT = PHI * (A_N * (1 - n) - B_N * n)
- ki_DOT = (-1) / Vol_i * CONV * I_K
- cli_DOT = 1 / Vol_i * CONV * I_CL_L
- dk_DOT = (1 - s) * dk_DOT_0 + s * dk_DOT_1
- _nai = nai
- _nae = nae
- _cle = cle
- _ke = ke
- _EK = EK
- _ENA = ENA
- _ECL = ECL
- _I_NA_L = I_NA_L
- _I_NA_G = I_NA_G
- _I_K_L = I_K_L
- _I_K_G = I_K_G
- _I_CL_L = I_CL_L
- _IPUMP = IPUMP
- _I_NA = I_NA
- _I_K = I_K
- t = time

Functions
- max(x, y) = {x if x > y; otherwise y}
- min(x, y) = {x if x < y; otherwise y}
- heav(x) = {0 if x < 0; 0.5 if x = 0; 1 if x > 0}
- mod(x, y) = {x - y * ceiling(x / y) if x < 0 xor y < 0; otherwise x - y * floor(x / y)}

Parameters
Amp = 0; delta = 9.5; v = -67.1933; n = 0.0694108; ki = 129.258; cli = 9.90024; dk = 0; stim = 0; z = 1; k_bath = 4; s = 0; vol_i = 2.16
vol_e = 0.72; ki0 = 129.258; nai0 = 25.2315; cli0 = 9.90024; ke0 = 4; nae0 = 125.306; cle0 = 123.272; G_NA_L = 0.0175; G_NA_G = 100; G_K_L = 0.05; G_K_G = 40; G_CL_L = 0.02
NA_PUMP = 25; K_PUMP = 5.5; MAX_PUMP = 6.8; lambda = 3e-05; b0 = 500; K_cr = 15; k1 = 5e-08; PHI = 3; C = 1; CONV = 9.55589e-05